Reaction: H2O + Glycyl-leucine <-> Glycine + L-Leucine (SABIO-RK)

Solanum lycopersicum: leucyl aminopeptidase (EC 3.4.11.1).
  - H2O + Glycyl-leucine => L-Leucine + Glycine; rate law Michaelis-Menten; recombinant; pH 9.2, 37 °C; Vmax 0.001462 ± 0.0001417 mol s^-1 g^-1, kcat 85.68 s^-1, concentration(Glycyl-leucine) 0.0005 to 0.008 M, concentration(Mn2+) 0.005 M, Km(Glycyl-leucine) 0.0086 ± 0.001 M